OptFlux repository model iCyn731: S-methyl-5-thio-alpha-D-ribose 1-phosphate degradation II
Organism: an organism that the file does not name
1 reaction and 1 gene.
The model file names no subsystems; reactions are grouped by the subsystem or pathway that their identifiers have in BiGG, VMH, KEGG or MetaCyc, so a group may be only a fragment of its pathway.

reaction | equation | compartment | EC | gene rule | PMID
rxn00453: O-Acetyl-L-homoserine acetate-lyase (adding methanethiol) | O-Acetyl-L-homoserine + MTTL → H+ + Acetate + L-Methionine | cytosol | 2.5.1.49 | Cyan7425_2860 | -